Pathway figure: Hypothetical model for AnxA1 disposition in the PMN on CFTR inhibition
Paper: CFTR Inhibition Provokes an Inflammatory Response Associated with an Imbalance of the Annexin A1 Pathway. Jesmond Dalli, et al. Am J Pathol. 2010 Jul;177(1):176-186. PMC2893661, F8

Caption: Hypothetical model for AnxA1 disposition in the PMN on CFTR inhibition. These schemes illustrate the model that could be put forward, based on the experiments presented in this study. In resting PMN, a large proportion (≥50 to 60%) of AnxA1 is contained intracellularly in gelatinase granules, with the remainder primarily found in the cytosol and negligible levels on the cell surface. CFTR is expressed, though this is a contentious issue, in the phagolysosome and/or other vesicles. Acute inhibition (and malfunctioning?) of CFTR is, in a manner yet to be established, associated with ‘leakage’ of the intracellular AnxA1 pool and release of the protein in the supernatant, mainly in microparticles. Importantly, this model still needs to be corroborated with analyses conducted in PMN obtained from cystic fibrosis patients.
